Relations of Homo sapiens HSP90B2P in Comparative Toxicogenomics Database, through Pathway Commons

HSP90B2P is affected by (-)-epigallocatechin 3-gallate [PMID 31195006]; Cuprizon [PMID 34122009]; N-methyl-4-phenylpyridinium [PMID 24810058]; Resveratrol [PMID 23557933]; caffeine [PMID 31195006]; clozapine [PMID 34122009]; sodium arsenite [PMID 28595984, 34032870].